# ADP-ribose 1'',2''-phosphate
KEGG compound C19851
Also called: ADP-ribose 1",2"-cyclic phosphate

## Properties
* Formula: C15H22N5O16P3
* Exact mass: 621.0274
* Mol weight: 621.28

## Cross-references
* PubChem: 135626318
